# SWM histone demethylase complex
Organism: Schizosaccharomyces pombe 972h-
Complex Portal accession: CPX-10327
Also called: Lsd1/2 complex; SAPHIRE complex; SWIRM1/2 complex

FAD (flavin adenine dinucleotide)-dependent mono- and di-methylated histone H3K4/H3K9 demethylase complex which localizes specifically at heterochromatic loci and the transcription start sites of actively transcribed genes. Plays a role in transcriptional regulation via heterochromatic silencing The complex and maintains the boundary between euchromatin and heterochromatin at the telomeres

Properties: No direct interaction has been shown between Lsd2 and the other Lsd1/2 complex components suggesting additional complex members.may exist.

Gene Ontology: Lsd1/2 complex (GO:0033193); heterochromatin boundary formation (GO:0033696); histone H3K9me/H3K9me2 demethylase activity (GO:0140683); chromatin remodeling (GO:0006338)

Components:
- FAD(3-) (CHEBI:57692)
- phf1 (SWM histone demethylase complex subunit phf1, UniProt P87233)
- phf2 (SWM histone demethylase complex subunit phf2, UniProt Q09908)
- lsd2 (Lysine-specific histone demethylase 2, UniProt Q10135)
- lsd1 (Lysine-specific histone demethylase 1, UniProt Q9Y802)

EC: 1
Evidence: biological system reconstruction evidence based on inference from background scientific knowledge used in manual assertion (ECO:0005547)
References: PMID 17434129, PMID 38181050